Pathway: siroheme biosynthesis
Organism: Sodalis glossinidius (strain morsitans)

Class: Porphyrin-containing compound metabolism

Sub-pathway: precorrin-2 from uroporphyrinogen III
Step 1 of 1: Siroheme synthase, gene cysG (SG0520), UniProt Q2NVN0, EC 2.1.1.107, 1.3.1.76, 4.99.1.4
  uroporphyrinogen III + 2 S-adenosyl-L-methionine = precorrin-2 + 2 S-adenosyl-L-homocysteine + H(+) [RHEA:32459]
  precorrin-2 + NAD(+) = sirohydrochlorin + NADH + 2 H(+) [RHEA:15613]
  siroheme + 2 H(+) = sirohydrochlorin + Fe(2+) [RHEA:24360]
  Evidence for the pathway: by sequence model

Sub-pathway: sirohydrochlorin from precorrin-2
Step 1 of 1: Siroheme synthase, gene cysG (SG0520), UniProt Q2NVN0, EC 2.1.1.107, 1.3.1.76, 4.99.1.4
  uroporphyrinogen III + 2 S-adenosyl-L-methionine = precorrin-2 + 2 S-adenosyl-L-homocysteine + H(+) [RHEA:32459]
  precorrin-2 + NAD(+) = sirohydrochlorin + NADH + 2 H(+) [RHEA:15613]
  siroheme + 2 H(+) = sirohydrochlorin + Fe(2+) [RHEA:24360]
  Function: Multifunctional enzyme that catalyzes the SAM-dependent methylations of uroporphyrinogen III at position C-2 and C-7 to form precorrin-2 via precorrin-1. Then it catalyzes the NAD-dependent ring dehydrogenation of precorrin-2 to yield sirohydrochlorin. Finally, it catalyzes the ferrochelation of sirohydrochlorin to yield siroheme.
  Evidence for the pathway: by sequence model

Sub-pathway: siroheme from sirohydrochlorin
Step 1 of 1: Siroheme synthase, gene cysG (SG0520), UniProt Q2NVN0, EC 2.1.1.107, 1.3.1.76, 4.99.1.4
  uroporphyrinogen III + 2 S-adenosyl-L-methionine = precorrin-2 + 2 S-adenosyl-L-homocysteine + H(+) [RHEA:32459]
  precorrin-2 + NAD(+) = sirohydrochlorin + NADH + 2 H(+) [RHEA:15613]
  siroheme + 2 H(+) = sirohydrochlorin + Fe(2+) [RHEA:24360]
  Function: Multifunctional enzyme that catalyzes the SAM-dependent methylations of uroporphyrinogen III at position C-2 and C-7 to form precorrin-2 via precorrin-1. Then it catalyzes the NAD-dependent ring dehydrogenation of precorrin-2 to yield sirohydrochlorin. Finally, it catalyzes the ferrochelation of sirohydrochlorin to yield siroheme.
  Evidence for the pathway: by sequence model
